Lanthanoid Series Elements
Homo sapiens, Comparative Toxicogenomics Database, MeSH D028581

Effects on cell and tissue processes:
- Lanthanoid Series Elements results in increased negative regulation of cell migration, in MDA-MB-231 Cells (PMID 39222830)
- Lanthanoid Series Elements results in increased negative regulation of cell migration, in MDA-MB-231 Cells, NIH 3T3 Cells (PMID 39222830)
